isoquinoline:acceptor 1-oxidoreductase (hydroxylating)
KEGG reaction R05151

## Equation
Isoquinoline + Acceptor + H2O <=> Isocarbostyril + Reduced acceptor

## Compounds
- H2O (C00001, H2O)
- Acceptor (C00028)
- Reduced acceptor (C00030)
- Isoquinoline (C06323, C9H7N)
- Isocarbostyril (C06324, C9H7NO)

## Substrate-product pairs
- Isoquinoline / Isocarbostyril (RC01281)

## Enzymes
- isoquinoline 1-oxidoreductase (EC 1.3.99.16)

## Cross-references
- RHEA: 11591
